WNT5A (wingless-type MMTV integration site family, member 5A)
Signalling relations curated in SPIKE. Organism: Homo sapiens.

- Member of: Noncanonical WNTs (family); WNT (family)
- Upstream: STAT3 activates (+) WNT5A by transcription regulation [Katoh 2009, PMID 19424602] [Katoh 2007, PMID 17203201]
- Upstream: NFkB activates (+) WNT5A by transcription regulation [Blumenthal 2006, PMID 16601243] [Katoh 2009, PMID 19424602]
- Upstream: SMADs activates (+) WNT5A by transcription regulation [Katoh 2009, PMID 19424602]
- Upstream: SP1 activates (+) WNT5A by transcription regulation [Katoh 2009, PMID 19424602]
- Downstream: WNT5A activates (+) FZD2 by physical interaction [Sato 2010, PMID 19910923]
- Downstream: WNT5A activates (+) FZD5 by physical interaction [He 1997, PMID 9054360]
- Downstream: WNT5A activates (+) ROR2 by physical interaction [Witte 2010, PMID 20215527]
- Interacts with: FZD1 [PMID 10557084]; ROR2 [PMID 12839624, 21069266]